Organism: Bos taurus
Type: enzyme
General function: Involved in calcium ion binding
Specific function: Calcium-dependent lectin involved in innate immune defense. Binds mannose, fucose and N-acetylglucosamine on different microorganisms and activates the lectin complement pathway. Binds to late apoptotic cells, as well as to apoptotic blebs and to necrotic cells, but not to early apoptotic cells, facilitating their uptake by macrophages (By similarity).

Associated metabolites:
D-Mannose; N-Acetyl-D-glucosamine

Protein: Mannose-binding protein C (gene MBL, UniProt O02659, BMDBP01910)